TkR99D
Organism: Drosophila melanogaster
Protein name: Tachykinin-like peptides receptor 99D

Ligands in cell-cell communication lists:
- Tk (Tachykinins): listed by FlyPhoneDB, FlyPhoneDB2; other; high rank; annotation
- Tep1: listed by FlyPhoneDB2; other; moderate rank; prediction
- Tep2: listed by FlyPhoneDB2; other; moderate rank; prediction
- Tep4: listed by FlyPhoneDB2; other; moderate rank; prediction